Organism: Streptomyces coelicolor (strain ATCC BAA-471 / A3(2) / M145)

Sub-pathway: L-threonine from L-aspartate
Step 4 of 5: Homoserine kinase, gene thrB (SCO5356), UniProt Q9ADB2, EC 2.7.1.39
  L-homoserine + ATP = O-phospho-L-homoserine + ADP + H(+) [RHEA:13985]
  Location: Cytoplasm
  Function: Catalyzes the ATP-dependent phosphorylation of L-homoserine to L-homoserine phosphate.
  Evidence for the pathway: by sequence model

Pathway: L-threonine biosynthesis (amino-acid biosynthesis) in Streptomyces coelicolor (strain ATCC BAA-471 / A3(2) / M145).
